Reaction: H(+) (MNXM1) + pyruvate (MNXM23) + fumarate (MNXM737340) = 3-maleylpyruvate (MNXM2190) + H2O (WATER)
Mass and charge balanced.
Compounds:
- H(+) (MNXM1; mnx:PROTON), H, charge 1, SMILES [H+]
- pyruvate (MNXM23; chebi:15361), C3H3O3, charge -1, SMILES CC(=O)C(=O)[O-]
- fumarate (MNXM737340; chebi:29806), C4H2O4, charge -2, SMILES O=C([O-])/C=C/C(=O)[O-]
- 3-maleylpyruvate (MNXM2190; chebi:16727), C7H4O6, charge -2, SMILES O=C([O-])/C=C\C(=O)CC(=O)C(=O)[O-]
- H2O (WATER; mnx:WATER), H2O, charge 0, SMILES [H]O[H]

The same reaction in each source database:
- MetaCyc: 3-maleylpyruvate + H2O => fumarate + pyruvate + H+
- ModelSEED: H2O + Maleylpyruvate = Pyruvate + H+ + Fumarate

Names: maleylpyruvate hydrolase; RXN-13372.c
EC numbers: 3.7.1; 3.7.1.-
Source identifiers: MetaCyc RXN-13372, ModelSEED rxn23629
MetaNetX MNXR118053
